Pathway figure: CASP-Model Sepsis Triggers Systemic Innate Immune Responses Revealed by the Systems-Level Signaling Pathways
Paper: CASP-Model Sepsis Triggers Systemic Innate Immune Responses Revealed by the Systems-Level Signaling Pathways. Hannan Ai, et al. Front Immunol. 2022;13:907646. PMC9238352, F5
Possible Homo sapiens genes, matched automatically to the figure's text: KL, DAXX, REST, DAO, MPI, HLX, MICE, MAX, SPOP
Possible Mus musculus genes, matched automatically to the figure's text: Kl, sch, Om, Daxx, Rest, Dao, tp, Mpi, 106821731, Hlx, Mp, ap, Max, tip, Spop, pr, cy

Caption: Comparison on the rendered MAPK signaling pathway (mmu04010). (A) GSE24327_A; (B) GSE24327_B; (C) GSE24327_C.
